(Gal)3 (GlcNAc)5 (Man)3 (Asn)1
KEGG glycan G10757

## Properties
  Mass: 1988.8 (Asn)
  Composition: (Gal)3 (GlcNAc)5 (Man)3 (Asn)1
